# N-acetyllactosaminide beta-1,6-N-acetylglucosaminyl-transferase, isoform B (gene GCNT2, UniProt Q06430, HMDBP02885, locus 6p24.2); also called I-branching enzyme, IGNT, N-acetylglucosaminyltransferase

Organism: Homo sapiens
Type: enzyme
EC: 2.4.1.150
Location: Golgi apparatus membrane; Single-pass type II membrane protein
General function: Involved in acetylglucosaminyltransferase activity
Specific function: Branching enzyme that converts linear into branched poly-N-acetyllactosaminoglycans. Introduces the blood group I antigen during embryonic development. It is closely associated with the development and maturation of erythroid cells. The expression of the blood group I antigen in erythrocytes is determined by isoform C.
Domains: Branch (PF02485)

## Reactions
Uridine diphosphate-N-acetylglucosamine + beta-D-galactosyl-1,4-N-acetyl-D-glucosaminyl-R = Uridine 5'-diphosphate + N-acetyl-beta-D-glucosaminyl-1,6-beta-D-galactosyl-1,4-N-acetyl-D-glucosaminyl-R (experimental data)
UDP-N-acetyl-D-glucosamine + nLc6Cer = UDP+ (experimental data; R06189)

## Associated metabolites
Poly-N-acetyllactosamine; Uridine diphosphate-N-acetylglucosamine; Uridine 5'-diphosphate

## Pathways
Glycosphingolipid biosynthesis - lacto and neolacto series (map00601); protein glycosylation

## Gene Ontology
Biological process: protein glycosylation; multicellular organismal development; glycosaminoglycan biosynthetic process
Cellular component: integral to membrane; Golgi membrane; membrane
Component: membrane; cell part
Function: transferase activity; transferase activity, transferring glycosyl groups; udp-glycosyltransferase activity; acetylglucosaminyltransferase activity; catalytic activity
Molecular function: N-acetyllactosaminide beta-1,6-N-acetylglucosaminyltransferase activity

## References
PMID 14574404, PMID 14702039, PMID 15489334, PMID 7579796, PMID 9405606, PMID 8449405, PMID 12424189, PMID 14672974